Left side:
- N(1)-(3,4-dihydroxybenzoyl)-N(8)-citryl-spermidine [N1-(3,4-dihydroxybenzoyl)-N8-citryl-spermidine (1−)]: CHEBI:149593; formula C20H28N3O9, charge -1; SMILES O=C([O-])CC(O)(CC(=O)NCCCC[NH2+]CCCNC(=O)c1ccc(O)c(O)c1)C(=O)[O-]
- spermidine [spermidine(3+)]: CHEBI:57834; formula C7H22N3, charge 3; SMILES [NH3+]CCCC[NH2+]CCC[NH3+]
- ATP [ATP(4−)]: CHEBI:30616; formula C10H12N5O13P3, charge -4; SMILES Nc1ncnc2c1ncn2[C@@H]1O[C@H](COP(=O)([O-])OP(=O)([O-])OP(=O)([O-])[O-])[C@@H](O)[C@H]1O
Right side:
- N(1)-(3,4-dihydroxybenzoyl)-N(8),N'(8)-citryl-bis(spermidine) [N1-(3,4-dihydroxybenzoyl)-N8,N'8-citryl-bis(spermidine) (2+)]: CHEBI:149594; formula C27H48N6O8, charge 2; SMILES [NH3+]CCC[NH2+]CCCCNC(=O)CC(O)(CC(=O)NCCCC[NH2+]CCCNC(=O)c1ccc(O)c(O)c1)C(=O)[O-]
- AMP [adenosine 5'-monophosphate(2−)]: CHEBI:456215; formula C10H12N5O7P, charge -2; SMILES Nc1ncnc2c1ncn2[C@@H]1O[C@H](COP(=O)([O-])[O-])[C@@H](O)[C@H]1O
- diphosphate [diphosphate(3−)]: CHEBI:33019; formula HO7P2, charge -3; SMILES O=P([O-])([O-])OP(=O)([O-])O
- H(+) [hydron]: CHEBI:15378; formula H, charge 1; SMILES [H+]
Reaction SMILES (left to right): O=C([O-])CC(O)(CC(=O)NCCCC[NH2+]CCCNC(=O)C1=CC=C(O)C(O)=C1)C(=O)[O-].[NH3+]CCCC[NH2+]CCC[NH3+].NC1=NC=NC2=C1N=CN2[C@@H]1O[C@H](COP(=O)([O-])OP(=O)([O-])OP(=O)([O-])[O-])[C@@H](O)[C@H]1O>>[NH3+]CCC[NH2+]CCCCNC(=O)CC(O)(CC(=O)NCCCC[NH2+]CCCNC(=O)C1=CC=C(O)C(O)=C1)C(=O)[O-].NC1=NC=NC2=C1N=CN2[C@@H]1O[C@H](COP(=O)([O-])[O-])[C@@H](O)[C@H]1O.O=P([O-])([O-])OP(=O)([O-])O.[H+]
Status: approved, chemically balanced.

Enzymes curated in Swiss-Prot (1 proteins, 1 organisms):
- Bacillus anthracis: asbB, Citryl-spermidine/3,4-dihydroxybenzoyl-citryl-spermidine:spermidine ligase (Q81RQ8; experimental; PMID:18758617, PMID:22408253)

Literature: PMID:17579415, PMID:22408253, PMID:18758617

These participants make up RHEA:63816: N(1)-(3,4-dihydroxybenzoyl)-N(8)-citryl-spermidine + spermidine + ATP = N(1)-(3,4-dihydroxybenzoyl)-N(8),N'(8)-citryl-bis(spermidine) + AMP + diphosphate + H(+)
Cross-references: MetaCyc RXN-10678; KEGG R12599
